Organism: Yersinia pseudotuberculosis serotype O:3 (strain YPIII)

Member: L-rhamnose mutarotase, gene rhaM (YPK_3849), UniProt B1JND2, EC 5.1.3.32
  alpha-L-rhamnose = beta-L-rhamnose [RHEA:25584]
  Location: Cytoplasm
  Function: Involved in the anomeric conversion of L-rhamnose.
  Evidence for the pathway: by sequence model

Pathway: L-rhamnose metabolism (carbohydrate metabolism) in Yersinia pseudotuberculosis serotype O:3 (strain YPIII).
